Text mining of the figure suggests these Homo sapiens genes: KEAP1, GCLM, NQO1, BACE1, CX3CL1, TXNRD1, GPX4, PRDX6, NOX4

Caption: Nrf2 signaling in Alzheimer's Disease. An overview of Nrf2 signaling pathway in controls and AD brain. In normal cells, Nrf2 is tightly regulated by KEAP1 (Kelch-like ECH-associated protein 1), which forms a complex with Nrf2 and facilitates its ubiquitination via the E3 ubiquitin ligase complex (CUL3-RBX1), targeting it for degradation by the 26S proteasome. Modifications to KEAP1's cysteine residues disrupt the Nrf2-KEAP1 interaction, allowing Nrf2 to accumulate, translocate into the nucleus, and bind to antioxidant response elements (ARE) as a heterodimer with small MAF proteins. This nuclear Nrf2 binding induces the transcription of genes involved in redox regulation, mitochondrial functions, anti-inflammatory responses, and anti-ferroptosis mechanisms, which promote cellular resilience. In Alzheimer's disease, however, this regulatory mechanism is impaired. Nrf2 is unable to effectively dissociate from KEAP1, leading to its decreased nuclear translocation and reduced activation of cytoprotective genes. This results in a downregulation of antioxidant and anti-inflammatory responses, contributing to AD pathology. AD-related changes include increased amyloid-β plaque formation (via elevated BACE1), tau protein aggregation, neuroinflammation, impaired mitochondrial function, and a compromised anti-ferroptosis response. Created with BioRender.com
Paper: Nrf2/Bach1 signaling axis: A promising multifaceted therapeutic strategy for Alzheimer's disease. Priyanka Soni, et al. Neurotherapeutics. 2025 Apr;22(3). PMC12047509, F1
Pathway figure: Nrf2 signaling in Alzheimer's Disease
